Organism: Salmonella dublin (strain CT_02021853)

Member: Phosphatidylglycerol--prolipoprotein diacylglyceryl transferase, gene lgt (SeD_A3329), UniProt B5FUB0, EC 2.5.1.145
  L-cysteinyl-[prolipoprotein] + a 1,2-diacyl-sn-glycero-3-phospho-(1'-sn-glycerol) = an S-1,2-diacyl-sn-glyceryl-L-cysteinyl-[prolipoprotein] + sn-glycerol 1-phosphate + H(+) [RHEA:56712]
  Location: Cell inner membrane; Multi-pass membrane protein
  Function: Catalyzes the transfer of the diacylglyceryl group from phosphatidylglycerol to the sulfhydryl group of the N-terminal cysteine of a prolipoprotein, the first step in the formation of mature lipoproteins.
  Evidence for the pathway: by sequence model

Pathway: lipoprotein biosynthesis (diacylglyceryl transfer) (protein modification) in Salmonella dublin (strain CT_02021853).
